L-arabinose degradation II (MetaCyc pathway; reactions matched in BKMS-react)

1. xylitol + NADP+ = L-xylulose + NADPH + H+
   enzyme: L-xylulose reductase (EC 1.1.1.10) [Homo sapiens DCXR; Mus musculus Dcxr]; aldose reductase (EC 1.1.1.21) [Homo sapiens AKR1B1; Mus musculus Akr1b7, Akr1b8, Akr1b1; Saccharomyces cerevisiae S288C GRE3];  xylitol dehydrogenase (NADP+) (EC 1.1.1.B64)
   note: natural substrates
   ids: KEGG R01904; MetaCyc L-XYLULOSE-REDUCTASE-RXN; SABIO-RK 1959,8234; BRENDA BR29165,BR52087
2. L-arabinitol + NAD+ = L-xylulose + NADH + H+
   enzyme: L-arabinitol 4-dehydrogenase (EC 1.1.1.12); galactitol 2-dehydrogenase (EC 1.1.1.16); ribitol 2-dehydrogenase (EC 1.1.1.56) [Homo sapiens SORD; Arabidopsis thaliana SDH]; D-xylulose reductase (EC 1.1.1.9) [Homo sapiens SORD; Mus musculus Sord; Saccharomyces cerevisiae S288C SOR1, SOR2, XYL2; Arabidopsis thaliana SDH; Bacillus subtilis subsp. subtilis str. 168 gutB]
   note: natural substrates
   ids: KEGG R01903; MetaCyc L-ARABINITOL-4-DEHYDROGENASE-RXN; SABIO-RK 1958; BRENDA BR29185
3. L-arabinose + NADPH = L-arabitol + NADP+
   enzyme:  (EC 1.1.1); alcohol dehydrogenase (NADP+) (EC 1.1.1.2) [Homo sapiens AKR1A1, AKR7A3; Mus musculus Akr1a1; Saccharomyces cerevisiae S288C ADH6, ADH7, YPR1; Escherichia coli K-12 ahr, dkgA, dkgB, gpr, yahK, yeaE, yqhD]; aldose reductase (EC 1.1.1.21) [Homo sapiens AKR1B1; Mus musculus Akr1b7, Akr1b8, Akr1b1; Saccharomyces cerevisiae S288C GRE3]; D-xylose reductase [NAD(P)H] (EC 1.1.1.307); D-xylose reductase (NADPH) (EC 1.1.1.431) [Saccharomyces cerevisiae S288C GRE3]
   note: NAD+ (see R01758); natural substrates
   ids: KEGG R01759; MetaCyc RXN-8772; SABIO-RK 1858; BRENDA BS187754
Gene names in square brackets are Swiss-Prot proteins with that EC number.